Organism: Humulus lupulus (European hop)

Member: Alpha-humulene synthase, UniProt B6SCF5, EC 4.2.3.104
  (2E,6E)-farnesyl diphosphate = alpha-humulene + diphosphate [RHEA:31895] PMID:18775972
  Cofactors: Mg(2+), Mn(2+)
  Function: Sesquiterpene synthase that catalyzes the formation of alpha-humulene. Can use farnesyl diphosphate (FPP) as substrate, but not geranyl diphosphate (GPP) or geranylgeranyl diphosphate (GGPP).
  Evidence for the pathway: experimental (PMID:18775972)

Pathway: Sesquiterpene biosynthesis in Humulus lupulus (European hop).
